# Ocrl, oculocerebrorenal syndrome of Lowe (Mus musculus)

Lipid-related gene in the LIPID MAPS Proteome Database (LMP000526). Gene ID 320634. UniProt Q6NVF0.

Synonyms: 9530014D17Rik; BB143339; OCRL1
Map Location: X A4 X
EC Number: 3.1.3.36
Catalytic Activity: 1-phosphatidyl-1D-myo-inositol 4,5- bisphosphate + H(2)O = 1-phosphatidyl-1D-myo-inositol 4-phosphate + phosphate.
Function: Converts phosphatidylinositol 4,5-bisphosphate to phosphatidylinositol 4-phosphate. Also converts inositol 1,4,5- trisphosphate to inositol 1,4-bisphosphate and inositol 1,3,4,5- tetrakisphosphate to inositol 1,3,4-trisphosphate. May function in lysosomal membrane trafficking by regulating the specific pool of phosphatidylinositol 4,5-bisphosphate that is associated with lysosomes. Involved in primary cilia assembly (By similarity). {ECO:0000250}.
Similarity: Belongs to the inositol 1,4,5-trisphosphate 5- phosphatase type II family. {ECO:0000305}.
Similarity: Contains 1 PH domain. {ECO:0000305}.
Similarity: Contains 1 Rho-GAP domain. {ECO:0000255 PROSITE- ProRule:PRU00172}.
Subcellular Location: Cytoplasmic vesicle, phagosome membrane {ECO:0000250}. Early endosome membrane {ECO:0000250}. Membrane, clathrin-coated pit {ECO:0000250}. Cell projection, cilium, photoreceptor outer segment {ECO:0000250}. Cytoplasmic vesicle {ECO:0000250}. Endosome {ECO:0000250}. Golgi apparatus, trans- Golgi network {ECO:0000250}. Note=Also found on macropinosomes. {ECO:0000250}.
Subunit: Interacts with APPL1, FAM109A/SES1 and FAM109B/SES2; APPL1-binding and FAM109A-binding are mutually exclusive. Interacts with clathrin heavy chain. Interacts with several Rab GTPases, at least RAB1B, RAB5A, RAB6A, RAB8A and RAB31; these interactions may play a dual role in targeting OCRL to the specific membranes and stimulating the phosphatase activity. Interaction with RAB8A modulates OCRL recruitment to cilia. Interacts with RAB31 (By similarity). {ECO:0000250}.
KEGG pathways: Inositol phosphate metabolism
Reactome pathways: Synthesis of IP2, IP, and Ins in the cytosol; Synthesis of IP3 and IP4 in the cytosol; Synthesis of PIPs at the Golgi membrane
GO function: phosphatidylinositol-4,5-bisphosphate 5-phosphatase activity (IDA); Rac GTPase activator activity (IEA)
GO process: cilium assembly (IEA); in utero embryonic development (IGI); phosphatidylinositol dephosphorylation (IDA); regulation of Rac GTPase activity (IEA); signal transduction (IEA)
GO component: clathrin-coated vesicle (IEA); coated pit (IEA); early endosome (IEA); extracellular vesicular exosome (IEA); Golgi apparatus (ISS); nucleus (IEA); photoreceptor outer segment (IEA); plasma membrane (IEA); trans-Golgi network (IEA)
Domains: Endonuclease/exonuclease/phosphatase; Inositol polyphosphate-related phosphatase; Rho GTPase activation protein; Rho GTPase-activating protein domain